Valine, leucine, and isoleucine metabolism in Escherichia coli BL21(DE3)
Subsystem of iEC1356_Bl21DE3, a genome-scale metabolic model of Escherichia coli BL21(DE3). It holds 16 reactions and 15 genes.
The model file names no subsystems; reactions are grouped by the subsystem or pathway that their identifiers have in BiGG, VMH, KEGG or MetaCyc, so a group may be only a fragment of its pathway.

1. Dihydroxy-acid dehydratase (2,3-dihydroxy-3-methylbutanoate) (DHAD1), EC 4.2.1.9
   (R)-2,3-Dihydroxy-3-methylbutanoate => 3-Methyl-2-oxobutanoate + H2O  (cytosol)
   Genes: ECD_RS19080

2. 2-isopropylmalate synthase (IPPS), EC 2.3.3.13
   3-Methyl-2-oxobutanoate + Acetyl-CoA + H2O => 3-Carboxy-3-hydroxy-4-methylpentanoate + CoA + H+  (cytosol)
   Genes: ECD_RS00395

3. 2-isopropylmalate hydratase (IPPMIb), EC 4.2.1.33
   2-Isopropylmaleate + H2O <=> 3-Carboxy-3-hydroxy-4-methylpentanoate  (cytosol)
   Genes: ECD_RS00380 and ECD_RS00385

4. Valine transaminase (VALTA), EC 2.6.1.42, 2.6.1.6
   2-Oxoglutarate + L-Valine <=> 3-Methyl-2-oxobutanoate + L-Glutamate  (cytosol)
   Genes: ECD_RS19075

5. Valine-pyruvate aminotransferase (VPAMTr_copy1), EC 2.6.1.66
   3-Methyl-2-oxobutanoate + L-Alanine <=> Pyruvate + L-Valine  (cytosol)
   Genes: ECD_RS17895

6. Acetolactate synthase (ACLS), EC 2.2.1.6
   H+ + 2 Pyruvate => (S)-2-Acetolactate + CO2  (cytosol)
   Genes: (ECD_RS18545 and ECD_RS18550) or (ECD_RS00410 and ECD_RS00415)

7. Ketol-acid reductoisomerase (2,3-dihydroxy-3-methylbutanoate) (KARA1), EC 1.1.1.86, 1.1.1.383
   (R)-2,3-Dihydroxy-3-methylbutanoate + NADP+ <=> (S)-2-Acetolactate + H+ + NADPH  (cytosol)
   Genes: ECD_RS19095

8. 2-aceto-2-hydroxybutanoate synthase (ACHBS), EC 2.2.1.6
   2-Oxobutanoate + H+ + Pyruvate => (S)-2-Aceto-2-hydroxybutanoate + CO2  (cytosol)
   Genes: (ECD_RS18545 and ECD_RS18550) or (ECD_RS00410 and ECD_RS00415)

9. Ketol-acid reductoisomerase (2-Acetolactate) (KARA2), EC 1.1.1.86
   (S)-2-Aceto-2-hydroxybutanoate + H+ + NADPH <=> (R)-2,3-Dihydroxy-3-methylpentanoate + NADP+  (cytosol)
   Genes: ECD_RS19095

10. Dihydroxy-acid dehydratase (2,3-dihydroxy-3-methylpentanoate) (DHAD2), EC 4.2.1.9
   (R)-2,3-Dihydroxy-3-methylpentanoate => (S)-3-Methyl-2-oxopentanoate + H2O  (cytosol)
   Genes: ECD_RS19080

11. Isoleucine transaminase (ILETA), EC 2.6.1.42
   2-Oxoglutarate + L-Isoleucine <=> (S)-3-Methyl-2-oxopentanoate + L-Glutamate  (cytosol)
   Genes: ECD_RS19075

12. Leucine transaminase (irreversible) (LEUTAi), EC 2.6.1.42, 2.6.1.6, 2.6.1.67
   4-Methyl-2-oxopentanoate + L-Glutamate => 2-Oxoglutarate + L-Leucine  (cytosol)
   Genes: ECD_RS19075 or ECD_RS20660

13. 3-isopropylmalate dehydrogenase (IPMD), EC 1.1.1.85
   3-Carboxy-2-hydroxy-4-methylpentanoate + NAD+ => 3-Carboxy-4-methyl-2-oxopentanoate + H+ + NADH  (cytosol)
   Genes: ECD_RS00390

14. 2-Oxo-4-methyl-3-carboxypentanoate decarboxylation (OMCDC), EC 1.1.1.85
   3-Carboxy-4-methyl-2-oxopentanoate + H+ => 4-Methyl-2-oxopentanoate + CO2  (cytosol)
   Genes: none (spontaneous)

15. 3-isopropylmalate dehydratase (IPPMIa), EC 4.2.1.33
   3-Carboxy-2-hydroxy-4-methylpentanoate <=> 2-Isopropylmaleate + H2O  (cytosol)
   Genes: ECD_RS00380 and ECD_RS00385

16. L-threonine deaminase (THRD_L), EC 4.3.1.19
   L-Threonine => 2-Oxobutanoate + Ammonium  (cytosol)
   Genes: ECD_RS15540 or ECD_RS19085